# Apob, apolipoprotein B (Mus musculus)

Lipid-related gene in the LIPID MAPS Proteome Database (LMP002188). Gene ID 238055. UniProt E9Q414.

Synonyms: AI315052; Apo B-100; apob-100; apob-48
Alternate names: apolipoprotein B-100
Map Location: 12 A1.1 12 3.53 cM
Summary: This gene product is the main apolipoprotein of chylomicrons and low density lipoproteins. It occurs in plasma as two main isoforms, apoB-48 and apoB-100. Unlike the apoB-48 and apoB-100 structural equivalents in human, which are synthesized exclusively in the gut and liver, respectively, the mouse apoB-48 isoform is also found in mouse liver. The intestinal and the hepatic forms of apoB are encoded by a single gene from a single, very long mRNA. The two isoforms share a common N-terminal sequence. The shorter apoB-48 protein is produced after RNA editing of the apoB-100 transcript at residue 2179 (CAA->UAA), resulting in the creation of a stop codon, and early translation termination. [provided by RefSeq, Jul 2008]
Function: Apolipoprotein B is a major protein constituent of chylomicrons (apo B-48), LDL (apo B-100) and VLDL (apo B-100). Apo B-100 functions as a recognition signal for the cellular binding and internalization of LDL particles by the apoB/E receptor.
Ptm: Palmitoylated; structural requirement for proper assembly of the hydrophobic core of the lipoprotein particle. {ECO:0000250}.
Similarity: Contains 1 vitellogenin domain. {ECO:0000255 PROSITE- ProRule:PRU00557}.
Subcellular Location: Cytoplasm {ECO:0000250}. Secreted {ECO:0000250}.
Subunit: Interacts with PCSK9. {ECO:0000250}.
KEGG pathways: Fat digestion and absorption; Vitamin digestion and absorption
Reactome pathways: LDL-mediated lipid transport; Platelet sensitization by LDL
GO function: cholesterol transporter activity (IEA); heparin binding (IEA); phospholipid binding (IEA)
GO process: artery morphogenesis (IGI); cellular response to prostaglandin stimulus (IEA); cellular response to tumor necrosis factor (IEA); cholesterol efflux (IGI); cholesterol homeostasis (IMP); cholesterol metabolic process (IEA); cholesterol transport (IMP); fertilization (IMP); in utero embryonic development (IMP); lipid catabolic process (IMP); lipid metabolic process (IDA); lipoprotein biosynthetic process (IGI); lipoprotein catabolic process (IGI); lipoprotein metabolic process (IMP); lipoprotein transport (IMP); low-density lipoprotein particle clearance (IEA); low-density lipoprotein particle remodeling (IEA); nervous system development (IMP); positive regulation of cholesterol storage (IEA); positive regulation of macrophage derived foam cell differentiation (IEA); post-embryonic development (IMP); regulation of cholesterol biosynthetic process (IMP); response to carbohydrate (IEA); response to lipopolysaccharide (IEA); response to selenium ion (IEA); response to virus (IEA); spermatogenesis (IMP); sperm motility (IMP); triglyceride catabolic process (IMP); triglyceride mobilization (IMP)
GO component: actin cytoskeleton (IEA); endoplasmic reticulum (IDA); extracellular region (TAS); Golgi apparatus (IEA); intermediate-density lipoprotein particle (IEA); low-density lipoprotein particle (IEA); mature chylomicron (IEA); plasma membrane (IEA); very-low-density lipoprotein particle (IEA); vesicle lumen (IEA); vesicle membrane (IEA)
Domains: Apolipoprotein B100 C-terminal; Lipid transport protein, N-terminal; Lipid transport protein, beta-sheet shell; Lipid transport, open beta-sheet; Vitellinogen, beta-sheet N-terminal; Vitellinogen, open beta-sheet; Vitellinogen, open beta-sheet, subdomain 1; Vitellinogen, open beta-sheet, subdomain 2; Vitellinogen, superhelical